Organism: Homo sapiens

Steps in order:

(1) GBP1 prenylation
Reaction: GBP1 + FPP → PPi + S-farn-C589-GBP1
Takes place in: cytosol
Catalysed by: FNTA:FNTB, protein farnesyltransferase activity (EC 2.5.1.58)
Guanylate-binding protein 1 (GBP1) is farnesylated at cysteine 589 (C589) (Nantais et al., 1996; Fres JM et al., 2010; Fisch et al., 2019; Shydlovskyi et al., 2017). Farnesylation is a type of prenylation in which a 15-carbon farnesyl (FARN) isoprenoid group, donated by farnesyl diphosphate (FPP), is covalently attached to a cysteine residue on a protein. This reaction is catalyzed by the enzyme farnesyltransferase (FNT), a heterodimer composed of an alpha subunit, FNTA (shared with another prenylating enzyme, geranylgeranyltransferase or GGTase), and a unique beta subunit, FNTB (Long SB et al., 2001; deSolms et al., 2003). The FNTA:FNTB complex recognizes the CAAX box motif at the C-terminus of target proteins, where C = cysteine, A = any aliphatic amino acid, and X = any amino acid. In the case of GBP1, the CAAX motif is CTIS. In the absence of nucleotides, the farnesyl group of GBP1 is sequestered in a hydrophobic pocket, maintaining the protein in an inactive, monomeric conformation (Lorenz et al., 2020; Sistemich et al., 2020). Upon GTP binding, farnesylated GBP1 undergoes a nucleotide-dependent "farnesyl switch," which releases the farnesyl tail from the hydrophobic pocket, enabling membrane binding and polymerization into large structures (Sistemich et al., 2020; Kuhm et al., 2025). Farnesylated GBP1 localizes to the microbial membranes (reviewed by Tretina K et al., 2019). For instance, GBP1 localizes to the lipopolysaccharide (LPS)-rich outer membranes of cytosolic Gram-negative bacteria, where it oligomerizes and facilitates the assembly of a caspase-4–activating platform (Santos et al., 2020; Wandel et al., 2020; Dickinson et al., 2023).
Once prenylated, CAAX-containing proteins undergo proteolytic cleavage of the terminal AAX tripeptide. This reaction is catalyzed by endopeptidases such as RAS-converting enzyme 1 (RCE1), resulting in exposure of the prenylated cysteine as the new C-terminus. The exposed cysteine can then be methylated by isoprenylcysteine carboxyl methyltransferase (ICMT) (reviewed by Wang M & Casey PJ 2016; Cansado J 2017). This sequence of post-translational modifications is considered a common mechanism by which CAAX-containing proteins, including GBP1, GBP2, and GBP5, are activated. However, there is no direct evidence for proteolytic removal of the C-terminal tripeptide or ICMT-mediated methylation of the C-terminal cysteine in GBPs; therefore, these steps are not depicted here.
Where:
  FPP = farnesyl diphosphate
  S-farn-C589-GBP1: with S-farnesyl-L-cysteine at 589
  FNTA:FNTB = complex of FNTA(2-379), FNTB
Evidence (PubMed): 32581219, 32541830, 39394410, 28929213, 30755454, 31268602, 28645896, 26790532, 11687658, 8830800, 37023136, 32087202, 20348589, 31330084
Follows, from another pathway: Expression of IFNG-stimulated genes
Followed by: step 2, step 9

(2) GBP1 binds GTP
Reaction: GTP + S-farn-C589-GBP1 → S-farn-GBP1:GTP
Takes place in: cytosol
In its inactive nucleotide-free state, guanylate-binding protein 1 (GBP1) exists as a monomer in which the C-terminal farnesyl group is sequestered within a hydrophobic pocket, preventing membrane association. Upon GTP binding, GBP1 undergoes conformational rearrangements that expose the farnesyl moiety, enabling membrane interaction, activation of its GTPase cycle, and oligomerization on lipopolysaccharide (LPS)-rich outer membranes of cytosolic Gram-negative bacteria (Shydlovskyi S et al., 2017; Kutsch M et al., 2020; Santos JC et al., 2020; Sistemich L et al., 2021; Ince S et al., 2021; Weismehl M et al., 2024; Kuhm T et al., 2025).
Where:
  S-farn-GBP1:GTP = complex of GTP, S-farn-C589-GBP1
Evidence (PubMed): 28645896, 32581219, 38267655, 39394410, 33405388, 32510692, 32352209
Followed by: step 3

(3) GBP1:GTP binds LPS on the bacterial surface
Reaction: LPS [peptidoglycan-based cell wall] + 2 S-farn-GBP1:GTP [cytosol] → S-farn-GBP1:GTP:LPS [peptidoglycan-based cell wall]
Guanylate-binding protein 1 (GBP1) localizes to the lipopolysaccharide (LPS)-rich outer membranes of cytosolic Gram-negative bacteria in GTP-dependent manner (Kutsch M et al., 2020; Santos JC et al., 2020). It binds bacterial LPS with high affinity through electrostatic interactions. Membrane association of GBP1 depends largely on the accessibility of its farnesyl tail (Shydlovskyi S et al., 2017). In its inactive state without nucleotides, GBP1 is a monomer with the farnesyl group sequestered within a hydrophobic pocket, preventing membrane interaction. GTP binding to GBP1 triggers structural shifts enabling exposure of the farnesyl moiety of GBP1 for membrane interaction, GTPase activation, and oligomerization of GBP1 on bacterial membranes (Shydlovskyi S et al., 2017; Sistemich L et al., 2021; Ince S et al., 2021; Weismehl M et al., 2024; Kuhm T et al., 2025).
Where:
  LPS = lipopolysaccharide
  S-farn-GBP1:GTP:LPS = complex of LPS, 2 S-farn-GBP1:GTP
Evidence (PubMed): 28645896, 32581219, 38267655, 39394410, 33405388, 32510692, 32352209
Followed by: step 4

(4) GBP1 hydrolyzes GTP forming GBP1 oligomers
Reaction: S-farn-GBP1:GTP:LPS [peptidoglycan-based cell wall] + 2 H2O [cytosol] → 2 Pi [cytosol] + GBP1 oligomer:GDP:LPS [cytosol] + 2 H+ [cytosol]
Catalysed by: S-farn-GBP1:GTP:LPS [peptidoglycan-based cell wall], GTPase activity (active unit: GBP1) (EC 3.6.5.-)
Inhibited by: GBP1:NS1 [cytosol] (active unit: NS1 dimer)
Guanylate-binding protein 1 (GBP1) membrane binding, dimer formation, and oligomerization on bacterial membranes are regulated by GTPase-dependent conformational changes. Specifically, GTP binding initiates the formation of a head-to-head GBP1 dimer via the region near the nucleotide-binding pocket, thereby inducing GTPase activity (Ghosh A et al., 2006; Wehner M et al., 2012, Ince S et al., 2021; Weismehl M et al., 2024). Subsequent GTP hydrolysis triggers internal structural rearrangements that disrupt salt bridges between the large GTPase (LG) domain and the GTPase effector domain (GED) (Ince S et al., 2021; Weismehl M et al., 2024), releasing the farnesylated C-terminus and promoting membrane association (Britzen-Laurent N et al., 2010; Shydlovskyi S et al., 2017; Ji C et al., 2019; Sistemich L et al., 2020, 2021). These changes expose the middle domain (MD), enabling MD:MD interactions between GBP1 protomers, which stabilize the dimer in its open conformation and promote further oligomerization on bacterial membranes (Sistemich L et al., 2021; Cui W et al., 2021; Kuhm T et al., 2025). The LG domain (Vöpel T et al., 2014; Wehner M et al., 2012; Weismehl M et al., 2024) and the C-terminal helices (Vöpel T et al., 2014) also contribute to dimer formation and oligomerization. GBP1 can assemble into large oligomeric structures (Pandita E et al., 2016; Zhu S et al., 2024; Kuhm T et al., 2025) comprising over 1,000 monomers (Sistemich L et al., 2020). These extensive polymers are essential for forming antimicrobial coats around Gram-negative bacteria, leading to disruption of the bacterial outer membrane and contributing to the host’s innate immune defense, including the assembly of a platform for caspase-4 activation (Kutsch M et al., 2020; Dickinson MS et al., 2023; Kuhm T et al., 2025).
Where:
  GBP1 oligomer:GDP:LPS = complex of 2 GDP, LPS, GBP1 oligomer
  GBP1:NS1 = complex of NS1 dimer, GBP1
  NS1 dimer = complex of 2 NS1
Evidence (PubMed): 38267655, 39394410, 32352209, 28645896, 22059445, 31216343, 21151871, 37023136, 32087202, 24991938, 27071416, 33405388, 32510692, 38422126, 16511497
Followed by: step 5, step 7

(5) GBP2, GBP3, GBP4 bind to GBP1 oligomer on the bacterial surface
Reaction: 3 GTP + LPS-bound GBP1 oligomer + GBP3 + GGC-C588-GBP2 + GBP4 → LPS-bound GBP1 oligomer:GBP2:GBP4
Takes place in: cytosol
Upon infection with Gram-negative bacteria, guanylate-binding protein 1 (GBP1) binds bacterial lipopolysaccharide (LPS) and recruits additional GBPs, including GBP2, GBP3, and GBP4 via heterotypic interactions, to form a multimeric complex on the bacterial membrane (Santos JC et al., 2020; Wandel MP et al., 2020; Zhu S et al., 2024). While prenylated GBP1 and GBP2 can directly associate with bacterial membranes (Dickinson MS et al., 2023), the membrane association of non-prenylated GBP3 and GBP4 depends on their ability to heterodimerize with other GBPs, particularly GBP1. These GBP1:GBP2:GBP3:GBP4 complexes can assemble into higher-order structures on bacterial membranes forming dense coats that enwrap and disrupt the bacterial surface, causing bacterial cell lysis or promoting the exposure of lipid A, a bioactive component of LPS, for direct recognition by caspase-4 (CASP4) or caspase-5 (CASP5) (Santos JC et al., 2020; Wandel MP et al., 2020; Dickinson MS et al., 2023; Zhu S et al., 2024). The assembly of a CASP4/5-activating platform on the bacterial surface triggers pyroptosis, a inflammatory cell death (Zhu S et al., 2024). Here, we show the recruitment of GBP2, GBP3, and GBP4. However, the composition of the GBP coat can be pathogen-specific and influenced by microbial surface structures (Valeva SV et al., 2023).
Where:
  LPS-bound GBP1 oligomer = any of GBP1 oligomer:GDP:LPS, GBP1 oligomer:GMP:LPS
  GBP1 oligomer:GMP:LPS = complex of 2 GMP, LPS, GBP1 oligomer
  GMP = guanosine 5'-monophosphate(2-)
  GGC-C588-GBP2: with S-geranylgeranyl-L-cysteine at 588
  LPS-bound GBP1 oligomer:GBP2:GBP4 = complex of GTP, LPS-bound GBP1 oligomer, GBP3, GGC-C588-GBP2, GBP4
Evidence (PubMed): 32581219, 32541830, 37023136, 38422126, 37012222
Followed by: step 6

(6) GBP1:GBP2:GBP3:GBP4 forms higher-order structures
Reaction: 3 LPS-bound GBP1 oligomer:GBP2:GBP4 + 3 H2O → LPS:(GBP1:GBP2:GBP3:GBP4) oligomer + 3 Pi + 3 H+
Takes place in: cytosol
Guanylate-binding protein complexes, GBP1:GBP2:GBP3:GBP4, can assemble into higher-order structures in a GTP-dependent manner, forming a GBP coat on microbial membranes (Santos JC et al., 2020; Wandel MP et al., 2020; Dickinson MS et al., 2023; Zhu S et al., 2024; Roy S et al., 2025). The composition of the GBP coat is pathogen-specific and determined by microbial surface structures (Valeva SV et al., 2023).
Evidence (PubMed): 32581219, 32541830, 37023136, 38422126, 39987405, 37012222
Leads on, in another pathway, to: CASP4 binds exposed LPS on the bacterial surface

(7) GBP1 hydrolyzes GDP
Reaction: GBP1 oligomer:GDP:LPS + 2 H2O → GBP1 oligomer:GMP:LPS + 2 Pi + 2 H+
Takes place in: cytosol
Catalysed by: GBP1 oligomer:GDP:LPS, GDP phosphatase activity (active unit: GBP1) (EC 3.6.1.42)
Guanylate-binding protein 1 (GBP1) catalyzes a two-step GTP hydrolysis reaction, initially converting GTP to GDP, followed by a second hydrolysis of GDP to GMP. This sequential mechanism is facilitated by conformational repositioning of the nucleotide within the catalytic pocket after the first cleavage event (Ghosh et al., 2006; Schwemmle & Staeheli, 1994; Ince et al., 2021; Weismehl M et al., 2024). GTP hydrolysis to GDP promotes GBP1 association with pathogen-containing membranes and drives its self-assembly into higher-order oligomers, that compromise microbial membrane integrity (Sistemich et al., 2020, 2021; Kutsch M et al., 2020) or facilitate lytic cell death via pyroptosis (Santos JC et al., 2020; Wandel MP et al., 2020). The subsequent conversion of GDP to GMP by GBP1 leads to metabolic production of uric acid, a potential trigger of NLRP3 inflammasome under certain cellular conditions (Xavier et al., 2020). Kinetic and thermodynamic studies suggest that the balance between GDP and GMP production by GBP1, along with nucleotide dissociation dynamics, regulates GBP1’s shift from direct antimicrobial defense to pro-inflammatory signaling (Kunzelmann S et al., 2006; Rani A et al., 2012).
Evidence (PubMed): 32581219, 38267655, 32541830, 32087202, 33405388, 7512561, 16873363, 32510692, 32433976, 16511497, 22859948, 32352209
Followed by: step 8

(8) GMP dissociates from the GBP1 oligomer
Reaction: GBP1 oligomer:GMP:LPS [cytosol] → GMP [cytosol] + LPS [peptidoglycan-based cell wall] + S-farn-C589-GBP1 [cytosol]
Guanylate-binding protein 1 (GBP1) mediates a two-step hydrolysis, first converting GTP to GDP and then GDP to GMP, a process facilitated by repositioning the nucleotide within the active site after the first hydrolysis (Ghosh et al., 2006; Schwemmle & Staeheli, 1994; Weismehl M et al., 2024). Following GDP hydrolysis, the GBP1 oligomer undergoes conformational changes that destabilize the GMP-bound GBP1 complex, ultimately leading to the release of GMP and GBP1 (Weismehl M et al., 2024). Released GMP is catabolized to uric acid, which may activate the NLRP3 inflammasome under certain conditions such as Chlamydia trachomatis infection (Xavier et al., 2020).
Evidence (PubMed): 38267655, 16873363, 16511497, 22859948

(9) GBP1 binds actin
Reaction: G-actin + S-farn-C589-GBP1 → GBP1:G-actin
Takes place in: cytosol
Guanylate-binding protein 1 (GBP1), an interferon-γ-inducible large GTPase of the dynamin superfamily, directly binds β-actin, interacting most strongly with globular (G)-actin and to a lesser extent with filamentous (F)-actin. This interaction depends on both the GTPase activity and oligomerization capacity of GBP1 and is sufficient to significantly impair actin filament assembly by sequestering G-actin monomers, thereby reducing the pool of polymerization-competent actin (Ostler N et al., 2014). GBP1-induced cytoskeletal remodeling is believed to impair intracellular trafficking of DNA viruses, such as Kaposi’s sarcoma-associated herpesvirus (KSHV) in humans (Zou Z et al., 2017) and pseudorabies virus (PRV) in swine (Zhang X et al., 2023), by disrupting actin-dependent delivery of viral capsids to the nucleus. Further, mass spectrometry analysis of GBP1 interactomes from Toxoplasma gondii–infected human THP-1 cells revealed enhanced interactions with host actin relative to uninfected cells (Fisch D et al., 2023).
Where:
  G-actin = complex of actin, ATP
  actin = any of ACTB, ACTG1
  GBP1:G-actin = complex of G-actin, S-farn-C589-GBP1
Evidence (PubMed): 28592529, 36918936, 37797010, 24190970

(10) GBP5 prenylation
Reaction: GBP5 + GGPP → GGC-C583-GBP5 + PPi
Takes place in: cytosol
Catalysed by: FNTA:PGGT1B:Zn2+, CAAX-protein geranylgeranyltransferase activity (EC 2.5.1.59)
Guanylate-binding protein 5 (GBP5) is geranylgeranylated at cysteine 583 (C583) within the C-termini CVLL sequence, a CAAX box motif (Britzen-Laurent N et al., 2010). The CAAX box motif, where C = cysteine, A = any aliphatic amino acid, and X = any amino acid, is recognized by geranylgeranyltransferase type I (GGTase I), which covalently attaches a 20-carbon geranylgeranyl isoprenoid group, donated by geranylgeranyl pyrophosphate (GGPP), to the C-terminal cysteine residue of target proteins in a Zn²⁺-dependent manner (reviewed by Roskoski R Jr, 2003). GGTase I functions as a heterodimer composed of an alpha subunit, FNTA (shared with another prenylating enzyme, farnesyltransferase), and a unique beta subunit, PGGT1B (Zhang FL et al., 1994, Taylor JS et al., 2003). This modification enhances GBP5's interaction with membranes.
Once prenylated, CAAX-containing proteins undergo proteolytic cleavage of the terminal AAX tripeptide. This reaction is catalyzed by endopeptidases such as RAS-converting enzyme 1 (RCE1), resulting in exposure of the prenylated cysteine as the new C-terminus. The exposed cysteine can then be methylated by isoprenylcysteine carboxyl methyltransferase (ICMT) (reviewed by Wang M & Casey PJ 2016; Cansado J 2017). This sequence of post-translational modifications is considered a common mechanism by which CAAX-containing proteins, including GBP1, GBP2, and GBP5, are activated. However, there is no direct evidence for proteolytic removal of the C-terminal tripeptide or ICMT-mediated methylation of the C-terminal cysteine in GBPs; therefore, these steps are not depicted here.
Where:
  GGPP = geranylgeranyl diphosphate(3-)
  GGC-C583-GBP5: with S-geranylgeranyl-L-cysteine at 583
  FNTA:PGGT1B:Zn2+ = complex of PGGT1B, FNTA(2-379), Zn2+
Evidence (PubMed): 12646157, 26790532, 21151871, 8106351, 28929213, 14609943
Follows, from another pathway: Expression of IFN-induced genes; Expression of IFNG-stimulated genes
Followed by: step 12

(11) GBP2 prenylation
Reaction: GBP2 + GGPP → GGC-C588-GBP2 + PPi
Takes place in: cytosol
Catalysed by: FNTA:PGGT1B:Zn2+, CAAX-protein geranylgeranyltransferase activity (EC 2.5.1.59)
Guanylate-binding protein 2 (GBP2) is geranylgeranylated at cysteine 588 (C588) within the C-termini CNIL sequence, a CAAX box motif (Britzen-Laurent N et al., 2010; Braun E et al., 2019; Dickinson MS et al., 2023). The CAAX box motif, where C = cysteine, A = any aliphatic amino acid, and X = any amino acid, is recognized by geranylgeranyltransferase type I (GGTase I), which covalently attaches a 20-carbon geranylgeranyl isoprenoid group, donated by geranylgeranyl pyrophosphate (GGPP), to the C-terminal cysteine residue of target proteins in a Zn²⁺-dependent manner (reviewed by Roskoski R Jr, 2003). GGTase I functions as a heterodimer composed of an alpha subunit, FNTA (shared with another prenylating enzyme, farnesyltransferase), and a unique beta subunit, PGGT1B (Zhang FL et al., 1994, Taylor JS et al., 2003). Geranylgeranylated GBP2 localizes to the microbial membranes (reviewed by Tretina K et al., 2019). For instance, GBP2 senses the lipopolysaccharide (LPS)-rich outer membranes of cytosolic Gram-negative bacteria, where it interacts with GBP1 and other GBPs to form antimicrobial coats around the bacteria (Santos et al., 2020; Wandel et al., 2020; Dickinson et al., 2023).
Once prenylated, CAAX-containing proteins undergo proteolytic cleavage of the terminal AAX tripeptide. This reaction is catalyzed by endopeptidases such as RAS-converting enzyme 1 (RCE1), resulting in exposure of the prenylated cysteine as the new C-terminus. The exposed cysteine can then be methylated by isoprenylcysteine carboxyl methyltransferase (ICMT) (reviewed by Wang M & Casey PJ 2016; Cansado J 2017). This sequence of post-translational modifications is considered a common mechanism by which CAAX-containing proteins, including GBP1, GBP2, and GBP5, are activated. However, there is no direct evidence for proteolytic removal of the C-terminal tripeptide or ICMT-mediated methylation of the C-terminal cysteine in GBPs; therefore, these steps are not depicted here.
Evidence (PubMed): 12646157, 31091448, 32581219, 32541830, 26790532, 21151871, 37023136, 8106351, 28929213, 30755454, 14609943
Follows, from another pathway: Expression of IFN-induced genes; Expression of IFNG-stimulated genes
Followed by: step 12

(12) GGC-GBP2, GGC-GBP5 bind furin
Reaction: 2 GTP [cytosol] + 2 Furin [Golgi membrane] + 2 GGC-GBP2, GGC-GBP5 [cytosol] → FURIN:GGC-GBP5:GTP, FURIN:GGC-GBP2:GTP [Golgi membrane]
Guanylate-binding proteins 2 and 5 (GBP2 and GBP5) are interferon-inducible GTPases that inhibit viral infectivity by interacting with the host proprotein convertase furin (also known as PCSK3) (Braun E et al., 2019; Cui W et al., 2021; Mesner D et al., 2023). Both GBP2 and GBP5 bind to the C-terminal cytoplasmic tail of furin, blocking its proteolytic activity required for cleavage of viral envelope (Env) glycoproteins (Braun E et al., 2019). This inhibition disrupts proper maturation and virion incorporation of viral glycoproteins, thereby reducing the infectivity of progeny virions. GBP2 and GBP5 restrict a wide range of furin-dependent viruses, including HIV-1, Zika virus, Measles virus, Influenza A virus (Braun E et al., 2019) and SARS-CoV-2 (Mesner D et al., 2023). Specifically, in HIV-1-infected primary human monocyte-derived macrophages and CD4⁺ T cells, GBP2 and GBP5 impair the proteolytic processing of the HIV-1 Env precursor gp160 into gp120 and gp41, leading to decreased infectivity of newly formed viral particles in a furin-dependent manner (Braun E et al., 2019; Cui W et al., 2021). In addition, GBP5 impairs the furin-dependent processing and activation of Syncytin-1 (ERVW-1), an endogenous cell-fusion protein of retroviral origin, that participates in trophoblast fusion into the multinucleated syncytiotrophoblast layer, which is vital for placental development and function (Krchlikova V et al., 2025). While furin inhibition is thought to be a central mechanism, GBP2 and GBP5 may also restrict viral infectivity by altering Env trafficking and N-linked glycosylation (Krapp C et al., 2016; Cui W et al., 2021; Veler H et al., 2024; reviewed by Sauter D & Kirchhoff F 2024). The antiviral activity of GBPs depends on prenylation at their C-terminal CAAX motifs, which is necessary for membrane localization and function (Britzen-Laurent N et al., 2010; Braun E et al., 2019).
Where:
  GGC-GBP2, GGC-GBP5 = any of GGC-C583-GBP5, GGC-C588-GBP2
  FURIN:GGC-GBP5:GTP, FURIN:GGC-GBP2:GTP = any of FURIN:GGC-GBP5 dimer:GTP, FURIN:GGC-GBP2 dimer:GTP
  FURIN:GGC-GBP5 dimer:GTP = complex of 2 GGC-C583-GBP5, Furin, GTP
  FURIN:GGC-GBP2 dimer:GTP = complex of Furin, GTP, 2 GBP2
Evidence (PubMed): 39404361, 31091448, 33876762, 21151871, 36693093, 40333975, 26996307

Participating genes (sub-pathways included) (14): ACTB, ACTG1, CASP1, FNTA, FNTB, FURIN, GBP1, GBP2, GBP3, GBP4, GBP5, PGGT1B, PIM1, SFN
Influenza A virus (A/Puerto Rico/8/1934(H1N1)) genes: NS

Pathway: GBP-mediated host defense
Reactome R-HSA-9953170; GO: defense response to symbiont (GO:0140546)

Part of: Antiviral mechanism by IFN-stimulated genes
Sub-pathways:
- Regulation of GBP-mediated host defense

The human Guanylate Binding Proteins (GBPs) constitute a family of dynamin-related GTPase, comprising seven members, GBP1 to GBP7 (Kutsch M & Coers J 2021). GBPs are primarily induced by type II interferon-gamma (IFN-γ) and function as key effectors in cell-autonomous immunity against a wide range of intracellular pathogens, many of which reside in pathogen-containing vacuoles. For example, GBPs protect against intracellular bacterial pathogens such as Listeria monocytogenes, Shigella flexneri, Mycobacterium tuberculosis, and Salmonella enterica serovar Typhimurium, as well as protozoan parasites including Toxoplasma gondii (Fisch D et al., 2019; Santos JC et al., 2020). Upon infection, GBPs are recruited to the surface of pathogen‑containing vacuoles or directly to LPS-rich bacterial membrane surfaces, where they oligomerize into a dense protein coat (Pandita E et al., 2016; Zhu S et al., 2024; Kuhm T et al., 2025). Their assembly can disrupt or remodel membranes or promote caspase 4 (CASP4)-mediated inflammatory cell death.
GBPs consists of an N-terminal large GTPase domain (LG) and an elongated helical domain, which can be further divided into a middle domain and a C-terminal GTPase effector domain (GED) (Prakash B et al., 2000). The biochemically best-characterized member is GBP1. Its C-terminal CAAX motif undergoes farnesylation catalyzed by the farnesyltransferase (FNT) complex (Nantais CA et al., 1996; Shydlovskyi S et al., 2017; Sistemich L et al., 2020).
GBP1-catalyzed GTP hydrolysis to GMP proceeds in two sequential steps (GTP→GDP→GMP) within the LG domain. GTP binding induces GBP1 dimerization in the cytosol, which promotes hydrolysis of GTP to GDP (Ghosh A et al., 2006; Ince S et al., 2021). Subsequent membrane recruitment is associated with a large-scale rearrangement of the middle domain relative to the LG domain via a hinge region. In addition, the C-terminal GED is released from the middle domain, allowing the farnesyl anchor to insert into the membrane (Weismehl M et al., 2024; Zhu S et al., 2024; Kuhm T et al., 2025). These conformational changes drive GBP1 oligomerization, a prerequisite for its antimicrobial activity ((Ghosh A et al., 2006; Schwemmle M & Staeheli P, 1994; Ince S et al., 2021; Weismehl M et al., 2024). In a subsequent step, the nucleotide is repositioned within the catalytic pocket so that the same catalytic residues promote further hydrolysis of GDP to GMP (Ghosh A et al., 2006; Ince S et al., 2021). In the GMP-bound form, the GBP1 coat is thought to disassemble. The reaction product, GMP, can be further metabolized to uric acid, a potential trigger of NLRP3 inflammasome under certain cellular conditions (Xavier A et al., 2020).
Once membrane-bound, GBP1 recruits additional GBP members, namely GBP2, GBP3 and GBP4, to form antimicrobial oligomeric complexes (Santos JC et al., 2020; Valeva SV et al., 2023). GBP2, which is geranylgeranylated at C588 within its CAAX motif, cooperates with GBP1 in localizing to bacterial membranes and assembling GBPs antimicrobial coats (Britzen-Laurent N et al., 2010; Dickinson MS et al., 2023). This multimeric GBP coat compromises microbial membrane integrity (Sistemich et al., 2020, 2021; Kutsch M et al., 2020) and/or facilitates activation of caspase-4 (CASP4), promoting non-canonical inflammasome assembly. Activation of CASP4 leads to pyroptotic cell death and maturation and secretion of inflammatory cytokines interleukin-18 (IL-18) and IL-1β (Santos JC et al., 2020; Wandel MP et al., 2020; Zhu S et al., 2024). GBP1 also inhibits actin-based motility of Shigella flexneri by coating the bacterial surface, thereby blocking IcsA-mediated recruitment of N-WASP and subsequent actin polymerization (Kutsch M et al., 2021). S. flexneri counters this restriction by secreting the E3 ligase IpaH9.8, which ubiquitinates and degrades GBPs (Piro AS et al., 2017). GBP1 activity is regulated by PIM1-mediated phosphorylation at S156, promoting its interaction with 14-3-3σ (SFN), which sequesters GBP1 in the cytosol and prevents membrane association (Fisch D et al., 2023). GTP binding allosterically disrupts this inhibitory interaction (Persico M et al., 2015), allowing GBP1 to resume antimicrobial function.
In addition to their antibacterial activities, GBPs mediate antiviral responses, for example against herpesviruses, flaviviruses, and retroviruses. In particular, GBP1 restricts the nuclear delivery of DNA viruses such as Kaposi’s sarcoma associated herpesvirus (KSHV) (Zou Z et al., 2017). This may occur through binding and sequestering monomeric G-actin, thereby reducing the pool of polymerization-competent actin, remodeling the actin cytoskeleton, and disrupting actin-dependent intracellular trafficking (Ostler N et al., 2014). In addition, GBP2 and GBP5 inhibit the infectivity of a broad range of enveloped RNA viruses, including human immunodeficiency virus type 1 (HIV-1), Zika virus, measles virus, influenza A virus, and severe acute respiratory syndrome coronavirus 2 (SARS-CoV-2) (Braun E et al., 2019; Mesner D et al., 2023). Both proteins interact with the host proprotein convertase furin (PCSK3), binding to its C-terminal cytoplasmic tail and inhibiting the proteolytic cleavage of viral envelope glycoproteins, such as the HIV-1 envelope glycoprotein gp160 and the SARS-CoV-2 spike glycoprotein (Braun E et al., 2019; Cui W et al., 2021). This inhibition disrupts glycoprotein maturation, intracellular trafficking, and incorporation into nascent virions, thereby reducing viral infectivity (Braun E et al., 2019; Cui W et al., 2021; Mesner D et al., 2023). GBP2 and GBP5 may also restrict viral infectivity by altering trafficking and N-linked glycosylation of viral glycoproteins independently of furin (Krapp C et al., 2016; Cui W et al., 2021; Veler H et al., 2024; reviewed by Sauter D & Kirchhoff F 2024).
Evidence (PubMed): 32581219, 38267655, 10676968, 39394410, 7512561, 24190970, 26996307, 32352209, 28645896, 29233899, 33876762, 21151871, 32087202, 27071416, 33405388, 38422126, 32510692, 32433976, 16511497, 32541830, 39212413, 37797010, 36693093, 33885766, 33314740, 31268602, 37012222, 39404361, 31091448, 28592529, 8830800, 37023136, 25081641, 31330084